MNXR202975: reaction in the MetaNetX namespace

Reaction: L-alanine (MNXM1105732) + cholate (MNXM1371683) = L-alanocholate (MNXM1410629) + H2O (WATER)
Mass and charge balanced.
Compounds:
- L-alanine (MNXM1105732; chebi:57972), C3H7NO2, charge 0, SMILES C[C@H]([NH3+])C(=O)[O-]
- cholate (MNXM1371683; chebi:29747), C24H39O5, charge -1, SMILES C[C@H](CCC(=O)[O-])[C@H]1CC[C@H]2[C@@H]3[C@H](O)C[C@@H]4C[C@H](O)CC[C@]4(C)[C@H]3C[C@H](O)[C@]12C
- L-alanocholate (MNXM1410629; chebi:229710), C27H44NO6, charge -1, SMILES C[C@H](NC(=O)CC[C@@H](C)[C@H]1CC[C@H]2[C@@H]3[C@H](O)C[C@@H]4C[C@H](O)CC[C@]4(C)[C@H]3C[C@H](O)[C@]12C)C(=O)[O-]
- H2O (WATER; mnx:WATER), H2O, charge 0, SMILES [H]O[H]

The same reaction in each source database:
- Rhea 79131: cholate + L-alanine = L-alanocholate + H2O
